MNXR105598: Amino Acid-Polyamine-Organocation (APC)

Reaction: L-asparagine (MNXM1107821) [side 1] + L-threonine (MNXM142) [side 2] = L-asparagine (MNXM1107821) [side 2] + L-threonine (MNXM142) [side 1]
Mass and charge balanced. Transport between compartments.
Compounds:
- L-asparagine (MNXM1107821; chebi:58048), C4H8N2O3, charge 0, SMILES NC(=O)C[C@H]([NH3+])C(=O)[O-]
- L-threonine (MNXM142; chebi:57926), C4H9NO3, charge 0, SMILES C[C@@H](O)[C@H]([NH3+])C(=O)[O-]
EC numbers: 2.A.3.8.1

The same reaction in each source database:
- BiGG r1654 (Amino Acid-Polyamine-Organocation (APC)): L-Asparagine [cytosol] + L-Threonine [extracellular] = L-Threonine [cytosol] + L-Asparagine [extracellular]
- VMH r1654: L-asparagine [extracellular] + L-threonine [cytosol] => L-asparagine [cytosol] + L-threonine [extracellular]
